Organism: Rattus norvegicus
Source: CORUM
Purification: pull down
Reference: PMID 11466413

Subunits (3):
- Gria2 (glutamate ionotropic receptor AMPA type subunit 2): Glutamate receptor 2
- Pick1 (protein interacting with PRKCA 1): PRKCA-binding protein
- Prkca (protein kinase C, alpha): Protein kinase C alpha type

Complex: Pick1-Glur2-Pkca complex, TPA (tissue plasminogen activator) treated
The experiment demonstrates that a heterocomplex, in which a PICK1 dimer or higher multimer is linked simultaneously to the C termini of PKC-alpha and GluR2, forms by a phorbol ester and PDZ-dependent mechanism. Such a complex could target the activated form of PKC-alpha to GluR2. Ser880 of GluR2 is a substrate for PKC. To determine whether PICK1 clusters contain GluR2 that has been phosphorylated by PKC, the authors assayed the clusters for GluR2Ser880-PO4 by using an affinity-purified phosphopeptide antiserum. Western blot analysis revealed that TPA (tissue plasminogen activator) induced a strong increase of GluR2Ser880-PO4 present in protein extracts from neurons, confirming the PKC phosphorylation of GluR2 in vivo.
Functions: intracellular protein transport; protein targeting; protein transport; synaptic transmission; plasma membrane
